Gimap8 (MGI:MGI:2685303)
Organism: Mus musculus
Type: Gene Ontology causal activity model

Annotated activities:
- Gimap8 acts causally upstream of or within regulation of T cell apoptotic process [mutant phenotype: PMID 25329815]